Relations of Homo sapiens SPATA31D5P in Comparative Toxicogenomics Database, through Pathway Commons

SPATA31D5P is affected by aflatoxin B1 [PMID 27153756]; valproic acid [PMID 29154799].